Organism: Homo sapiens
Category: Drug Action

Proteins
Arabinose operon regulatory protein

Genes in the diagram
araC

Compounds and other labels in the diagram
 [an apo citrate-lyase acyl-carrier protein]; operator

Pathway: MyTest (PW124077)